Drug: Dinaciclib (USAN/INN)
KEGG drug D09604

[Properties]
* Formula: C21H28N6O2
* Exact mass: 396.2274
* Mol weight: 396.486

[Efficacy]
* Antineoplastic, Cyclin-dependent kinase (CDK) inhibitor

[Targets]
* CDK1
* CDK2
* CDK5
* CDK9

[Pathways of the targets]
* Cell cycle
* p53 signaling pathway

[Classification]
* Target-based classification of drugs > Protein kinases > Serine/threonine protein kinases: CMGC group > CDK family > cyclin-dependent kinase 1 (CDK1) > Dinaciclib
* Target-based classification of drugs > Protein kinases > Serine/threonine protein kinases: CMGC group > CDK family > cyclin-dependent kinase 2 (CDK2) > Dinaciclib
* Target-based classification of drugs > Protein kinases > Serine/threonine protein kinases: CMGC group > CDK family > cyclin-dependent kinase 5 (CDK5) > Dinaciclib
* Target-based classification of drugs > Protein kinases > Serine/threonine protein kinases: CMGC group > CDK family > cyclin-dependent kinase 9 (CDK9) > Dinaciclib

[Cross-references]
* CAS:
* 779353-01-4
* PubChem:
* ChEMBL:
* LigandBox:
